Pathway figure: Analysis of NIS Plasma Membrane Interactors Discloses Key Regulation by a SRC/RAC1/PAK1/PIP5K/EZRIN Pathway with Potential Implications for Radioiodine Re-Sensitization Therapy in Thyroid Cancer
Paper: Analysis of NIS Plasma Membrane Interactors Discloses Key Regulation by a SRC/RAC1/PAK1/PIP5K/EZRIN Pathway with Potential Implications for Radioiodine Re-Sensitization Therapy in Thyroid Cancer. Márcia Faria, et al. Cancers (Basel). 2021 Nov;13(21):5460. PMC8582450, F10
Automatic matches of the figure's words to Homo sapiens gene names (unchecked): SRC, COPA, RAC1, PAK1

Caption: Diagram depicting the current model for the regulation of NIS functional residency at the PM by the SRC/RAC1/PIP5K/PAK/EZRIN/NIS pathway. In brief, NIS localization and function at the PM depends on its binding to SRC kinase, the activity of which, triggered by yet-unknown factors, leads to the recruitment and activation of the small GTPase RAC1. RAC1 signals not through p38 nor through JNK (two kinases downstream of RAC1 known to participate in the transcriptional regulation of NIS [,]), but through PAK1 and PIP5K. The combined activity of these kinases promotes ARP2/3-mediated actin polymerization, and the recruitment and binding of the actin anchoring protein EZRIN to NIS, promoting its residency and function at the PM of normal and TC cells. The figure was created with BioRender.com, accessed on 26 July 2021.
